a holo [ClbJ non-ribosomal peptide synthase] (cpd48667) in ModelSEED biochemistry

formula C14H26N3O8PR2S, charge 0; SMILES *[NH2+][C@@H](COP(=O)([O-])OCC(C)(C)[C@@H](O)C(=O)NCCC(=O)NCCS)C(*)=O

MetaCyc ClbJ-NRPS

Formed in:
- H2O + myristoyl-D-asparaginyl-butan-2-aminyl-malonyl-1-aminocyclopropane-1-carboxyl-acetyl-glycyl-[ClbJ non-ribosomal peptide synthase] <=> H+ + myristoyl-D-asparaginyl-butan-2-aminyl-malonyl-1-aminocyclopropane-1-carboxyl-acetyl-glycine + a holo [ClbJ non-ribosomal peptide synthase] (rxn57416)
- NADP + aminomalonyl-[ClbK polyketide synthase] + myristoyl-D-asparaginyl-butan-2-aminyl-malonyl-1-aminocyclopropane-1-carboxyl-acetyl-aminomethyl-4,5-dihydro-1,3-thiazole-4-carboxyl-[ClbJ non-ribosomal peptide synthase] <=> NADPH + CO2 + H+ + myristoyl-D-asparaginyl-butan-2-aminyl-malonyl-1-aminocyclopropane-1-carboxyl-acetyl-aminomethyl-1,3-thiazole-4-carboxy-glycyl-[ClbK polyketide synthase] + a holo [ClbJ non-ribosomal peptide synthase] (rxn57641)
- myristoyl-D-asparaginyl-butan-2-aminyl-malonyl-1-aminocyclopropane-1-carboxyl-acetyl-glycyl-[ClbJ non-ribosomal peptide synthase] + L-cysteinyl-[ClbJ non-ribosomal peptide synthase] <=> H2O + H+ + myristoyl-D-asparaginyl-butan-2-aminyl-malonyl-1-aminocyclopropane-1-carboxyl-acetyl-aminomethyl-4,5-dihydro-1,3-thiazole-4-carboxyl-[ClbJ non-ribosomal peptide synthase] + a holo [ClbJ non-ribosomal peptide synthase] (rxn58036)
Consumed in:
- cysteine-AMP + a holo [ClbJ non-ribosomal peptide synthase] <=> AMP + H+ (rxn57475)
- glycyl-AMP + a holo [ClbJ non-ribosomal peptide synthase] <=> AMP + H+ (rxn58092)
- ATP + Glycine + a holo [ClbJ non-ribosomal peptide synthase] <=> PPi + AMP + H+ (rxn58293)
- ATP + L-Cysteine + a holo [ClbJ non-ribosomal peptide synthase] <=> PPi + AMP (rxn58321)